MNXR185298: reaction in the MetaNetX namespace

Reaction: DIACYLGLYCEROL + Gro-P-Glc2-DAG = L-1-PHOSPHATIDYL-GLYCEROL + a 1,2-diacyl-3-O-(beta-D-Glc-(1->6)-beta-D-Glc)-sn-glycerol
Mass and charge balanced.
Compounds:
- DIACYLGLYCEROL (MNXM1108365; seedM:cpd26855), C5H6O5*2, charge 0, SMILES [*]C(=O)OCC(CO)OC([*])=O
- Gro-P-Glc2-DAG (MNXM744199; seedM:cpd36269), C20H32O20P*2, charge -1, SMILES [*]C(=O)OC[C@H](CO[C@@H]1O[C@H](CO[C@@H]2O[C@H](COP(=O)([O-])OC[C@H](O)CO)[C@@H](O)[C@H](O)[C@H]2O)[C@@H](O)[C@H](O)[C@H]1O)OC([*])=O
- L-1-PHOSPHATIDYL-GLYCEROL (MNXM730280; seedM:cpd27340), C8H12O10P*2, charge -1, SMILES [*]C(=O)OC[C@H](COP(=O)([O-])OC[C@@H](O)CO)OC([*])=O
- a 1,2-diacyl-3-O-(beta-D-Glc-(1->6)-beta-D-Glc)-sn-glycerol (MNXM732841; chebi:76264), C17H26O15*2, charge 0, SMILES [*]C(=O)OC[C@H](CO[C@@H]1O[C@H](CO[C@@H]2O[C@H](CO)[C@@H](O)[C@H](O)[C@H]2O)[C@@H](O)[C@H](O)[C@H]1O)OC([*])=O
EC numbers: 2.7.8.M3

The same reaction in each source database:
- ModelSEED rxn43666: Diglucosyl-diacylglycerol + L-1-PHOSPHATIDYL-GLYCEROL = DIACYLGLYCEROL + Gro-P-Glc2-DAG
